Enzyme: glucan endo-1,3-beta-D-glucosidase
EC 3.2.1.39
Class: Hydrolases > Glycosylases > Glycosidases, i.e. enzymes that hydrolyse O- and S-glycosyl compounds
Systematic name: 3-beta-D-glucan glucanohydrolase
Also called: endo-1,3-beta-glucanase; laminarinase; laminaranase; oligo-1,3-glucosidase; endo-1,3-beta-glucanase; callase; beta-1,3-glucanase; kitalase; 1,3-beta-D-glucan 3-glucanohydrolase; endo-(1,3)-beta-D-glucanase; (1->3)-beta-glucan 3-glucanohydrolase; endo-1,3-beta-D-glucanase; endo-1,3-beta-glucosidase; 1,3-beta-D-glucan glucanohydrolase

Reaction
- Hydrolysis of (1->3)-beta-D-glucosidic linkages in (1->3)-beta-D-glucans

Reactions in KEGG
- 1,3-beta-D-Glucan + H2O <=> D-Glucose + 1,3-beta-D-Glucan (R00308)
- 1,3-beta-D-Glucan(n+1) + H2O <=> D-Glucose + 1,3-beta-D-Glucan(n) (R06204)

Pathways
- Starch and sucrose metabolism (map00500)
- Metabolic pathways (map01100)

Comment
- Different from EC 3.2.1.6 endo-1,3(4)-beta-glucanase. Very limited action on mixed-link (1->3,1->4)-beta-D-glucans. Hydrolyses laminarin, paramylon and pachyman.

Orthologs
- glucan endo-1,3-beta-glucosidase 5/6 (GN5_6, K19893): Arabidopsis AT4G31140, AT5G58090
- glucan endo-1,3-beta-D-glucosidase (EGLC, K01199)
- glucan endo-1,3-beta-glucosidase 1/2/3 (GN1_2_3, K19891): Arabidopsis AT1G11820, AT1G66250, AT2G01630
- glucan endo-1,3-beta-glucosidase 4 (GN4, K19892): Arabidopsis AT3G13560

History
- EC 3.2.1.39 created 1965

References
- CHESTERS CG and BULL AT. The enzymic degradation of laminarin. 2. The multicomponent nature of fungal laminarinases. Biochem J 86:31-8 (1963) PMID:14020682
- REESE ET and MANDELS M. Beta-D-1, 3 Glucanases in fungi. Can J Microbiol 5:173-85 (1959) PMID:13638895
